Organism: Homo sapiens
Specific function: Endogenous ligand for the apelin receptor (APLNR) (PubMed:25639753, PubMed:28137936). Hormone required for mesendodermal differentiation, blood vessels formation and heart morphogenesis during early development and for adult cardiovascular homeostasis (PubMed:25639753, PubMed:28137936). Drives internalization of APLNR. Acts as a motogen by promoting mesendodermal cell migration during gastrulation by binding and activating APLNR. Acts as an early embryonic regulator of cellular movement with a role in migration and development of cardiac progenitor cells. May act as a chemoattractant for the activation of angioblast migration toward the embryonic midline, i.e. the position of the future vessel formation, during vasculogenesis. Positively regulates sinus venosus (SV)-derived endothelial cells migration into the developing heart to promote coronary blood vessel sprouting. Plays a role in placental vascular development; promotes placental trophoblast invasion and spiral artery remodeling in the uterus. Involved in the regulation of maternal cardiovascular homeostasis to prevent gestational hypertension and for potent cardioprotective functions during heart failure. Mediates myocardial contractility in an ERK1/2-dependent manner (By similarity).

## Associated metabolites
Apelin

## Gene Ontology
Biological process: apelin receptor signaling pathway; coronary vasculature development; positive regulation of G protein-coupled receptor internalization; vasculogenesis; cell migration involved in mesendoderm migration; embryonic heart tube development; mesendoderm migration; mesoderm migration involved in gastrulation; positive regulation of blood vessel endothelial cell proliferation involved in sprouting angiogenesis; positive regulation of trophoblast cell migration; positive regulation of angiogenesis; placenta blood vessel development; heart development; angiogenesis; positive regulation of heart contraction; positive regulation of ERK1 and ERK2 cascade; adult heart development; endoderm development
Cellular component: extracellular region; extracellular space
Molecular function: hormone activity; apelin receptor binding

## References
PMID 14702039, PMID 15815621, PMID 24316148, PMID 25639753, PMID 28137936, PMID 28663440

Protein: Apelin receptor early endogenous ligand (gene APELA, UniProt P0DMC3, HMDBP12617); also called Protein Elabela, Protein Toddler, ELA